E3 ubiquitin ligase: Klhl2 (kelch-like 2, Mayven)
Species: Mus musculus
Database: UbiBrowser, known E3 ligase substrates
Description: E3 family: Other

Substrates (1):
- Npcd (neuronal pentraxin chromo domain): PMID 21549840
